TSN (Homo sapiens): relations recorded in Comparative Toxicogenomics Database
Gene-to-gene relations here were derived automatically, often by joining two papers through a shared chemical. They need not mean that one gene acts on the other.

TSN has its state changed by OGA.
TSN is affected by 2,2',4,4'-Tetrabromodiphenyl ether [PMID 31675489]; 2,4,6-tribromophenol [PMID 31675489]; 2,4-dibromophenyl 2,4,6-tribromophenyl ether [PMID 31675489]; 3,3',5,5'-tetrabromobisphenol A [PMID 31675489]; CGP 52608 [PMID 28238834]; Enterolactone [PMID 19167446]; N(alpha)-methyl-L-tryptophan [PMID 31054353]; Resveratrol [PMID 15767336, 23557933]; all-trans-retinoic acid [PMID 23724009]; benzo[a]pyrene [PMID 17879257, 19770486, 22228805]; benzo[a]pyrene diol epoxide I [PMID 26238291]; bisphenol A [PMID 29275510, 31675489]; bisphenol F [PMID 34186270]; coumestrol [PMID 19167446]; decabromodiphenyl ether [PMID 31675489]; dicrotophos [PMID 28302478]; enzyme inhibitor [PMID 23301498]; ivermectin [PMID 32959892]; ozone [PMID 35430440]; paracetamol [PMID 21420995]; ribonucleotide; valproic acid [PMID 23179753].
TSN is in a complex with RORA.